Candidate Homo sapiens genes, from OCR of the figure and alias matching: DAP

Caption: The average synthesis rate in Neochlorella semenenkoi IPPAS C-1210, calculated by isotopic labeling, for each biosynthetic group of amino acid (A) and an illustration of the biosynthetic groups that were combined for analysis (B). The green color shows the amino acids that were included in the analysis, and the white color shows the intermediates of biosynthesis. We have combined a group of amino acids synthesized from serine and pyruvate under the general name «Pyr» to increase the sample size for these amino acids, since their biosynthetic pathway is short
Paper: Changes in Metabolism and Lipid Composition with Nitrogen Starvation and Recovery in a New Productive Strain of Neochlorella semenenkoi Using N15-Isotopic Labeling and HRMS. Anna Vishnevskaya, et al. Int J Mol Sci. 2026 Mar;27(5). PMC12984754, F6
Pathway figure: Average synthesis rate in Neochlorella semenenkoi IPPAS C-1210, calculated by isotopic labeling, for each biosynthetic group of amino acid (A) and an illustration of the biosynthetic groups that were combined for analysis (B)
